# TauR regulon

Organism: Silicibacter TM1040
Source: RegPrecise 3
Regulator type: Transcription factor
Size: 5 genes in 2 operons
Method: comparative genomics reconstruction; positions are relative to the first gene's start codon

Regulated operons:
Operon xsc-tauE-tauZ-COG2128
  Site: CTGGCACTAC-(12)-CTGGCCCTAA at -115 (score 8.9)
  xsc (TM1040_0155): Sulfoacetaldehyde acetyltransferase (EC 2.3.3.15)
  tauE (TM1040_0154): Sulfite exporter
  tauZ (TM1040_0153): Probable sulfate exporter tauZ
  COG2128 (TM1040_0152): 4-carboxymuconolactone decarboxylase domain/alkylhydroperoxidase AhpD family core domain protein
Operon TM1040_0159
  Site: TTGGACCTAA-(13)-CTGGACCTAT at -128 (score 9)
  TM1040_0159: Taurine--pyruvate aminotransferase (EC 2.6.1.77)

Biological process: Taurine utilization
Effector: Taurine
Regulator family: GntR/MocR
Regulator locus tag: TM1040_0156
Regulog: TauR - Rhodobacterales
